An enzyme

Reaction:
  a glutathione-S-conjugate + H2O = a [gamma-glutamyl-L-cysteine]-S-conjugate + glycine

Reactions in KEGG:
  R-S-Glutathione + H2O <=> [Gamma-glutamyl-L-cysteine]-S-conjugate + Glycine (R12941)

Substrates:
  glutathione-S-conjugate; H2O

Products:
  [gamma-glutamyl-L-cysteine]-S-conjugate; glycine

Name of this enzyme: glutathione-S-conjugate glycine hydrolase
EC 3.4.17.25
Class: Hydrolases > Acting on peptide bonds (peptidases) > Metallocarboxypeptidases
Systematic name: glutathione-S-conjugate glycine hydrolase
Also called: PCS1 (gene name); PRC1 (gene name); CPC (gene name); ATG42 (gene name); alr0975 (locus name)

Comment:
  The enzyme participates in a glutathione-mediated detoxification pathway found in plants, algae, fungi, and some bacteria. The enzymes from the plant Arabidopsis thaliana and the yeast Saccharomyces cerevisiae also catalyse the activity of EC 2.3.2.15, glutathione gamma-glutamylcysteinyltransferase (phytochelatin synthase).

Orthologs:
  glutathione-S-conjugate glycine hydrolase (K25587): Arabidopsis PCS2, CAD1

History:
  EC 3.4.17.25 created 2021

References:
  Beck A et al. Phytochelatin synthase catalyzes key step in turnover of glutathione conjugates. Phytochemistry 62:423-31 (2003) PMID:12620355
  Grzam A et al. Vacuolar sequestration of glutathione S-conjugates outcompetes a possible degradation of the glutathione moiety by phytochelatin synthase. FEBS Lett 580:6384-90 (2006) PMID:17097087
  Harada E et al. A cyanobacterial protein with similarity to phytochelatin synthases catalyzes the conversion of glutathione to gamma-glutamylcysteine and lacks phytochelatin synthase activity. Phytochemistry 65:3179-85 (2004) PMID:15561184
  Tsuji N et al. Characterization of phytochelatin synthase-like protein encoded by alr0975 from a prokaryote, Nostoc sp. PCC 7120. Biochem Biophys Res Commun 315:751-5 (2004) PMID:14975765
  Vivares D et al. A papain-like enzyme at work: native and acyl-enzyme intermediate structures in phytochelatin synthesis. Proc Natl Acad Sci U S A 102:18848-53 (2005) PMID:16339904
  Wunschmann J et al. Dissection of glutathione conjugate turnover in yeast. Phytochemistry 71:54-61 (2010) PMID:19897216
